SCO2281 regulon
Streptomyces coelicolor A3(2), Abasy Atlas

Activated targets (298):
- SCO3264: weak evidence
- SCO3263: weak evidence
- SCO0383: weak evidence
- SCO0382: weak evidence
- eno2 (SCO7638): weak evidence
- SCO6651: weak evidence
- SCO6650: weak evidence
- SCO6653: weak evidence
- SCO6652: weak evidence
- SCO4983: weak evidence
- SCO6346: weak evidence
- SCO0389: weak evidence
- SCO0388: weak evidence
- SCO1063: weak evidence
- SCO1065: weak evidence
- SCO1905: weak evidence
- SCO0944: weak evidence
- SCO6880: weak evidence
- SCO6882: weak evidence
- SCO5924: weak evidence
- SCO7066: weak evidence
- sapA (SCO0409): weak evidence
- SCO6900: weak evidence
- SCO6905: weak evidence
- SCO2861: weak evidence
- SCO7113: weak evidence
- SCO4317: weak evidence
- SCO0644: weak evidence
- hasP (SCO3234), phosphotransferase: weak evidence
- SCO1368: weak evidence
- SCO1369: weak evidence
- SCO1364: weak evidence
- SCO1366: weak evidence
- SCO1367: weak evidence
- SCO3229, 4-hydroxyphenylpyruvic acid dioxygenase: weak evidence
- SCO3228, glycolate oxidase: weak evidence
- SCO6282, 3-oxoacyl-[acyl-carrier protein] reductase: weak evidence
- SCO3222: weak evidence
- SCO3221: weak evidence
- SCO3220: weak evidence
- SCO3227, aminotransferase: weak evidence
- SCO6284, decarboxylase: weak evidence
- SCO6285: weak evidence
- SCO4624: weak evidence
- SCO4622: weak evidence
- SCO0269: weak evidence
- fabH2 (SCO3246), 3-oxoacyl-(acyl carrier protein) synthase III: weak evidence
- fabH3 (SCO5888): weak evidence
- SCO6265, gamma-butyrolactone binding protein: weak evidence
- SCO6266, ScbA protein: weak evidence
- SCO6267: weak evidence
- SCO7034: weak evidence
- SCO2641: weak evidence
- trpD2 (SCO3212), anthranilate phosphoribotransferase: weak evidence
- SCO6268: weak evidence
- SCO1100: weak evidence
- SCO3134: weak evidence
- SCO1740: weak evidence
- SCO7098: weak evidence
- SCO0270: weak evidence
- SCO0039: weak evidence
- SCO2519: weak evidence
- SCO2517: weak evidence
- SCO6421: weak evidence
- SCO2512: weak evidence
- SCO2511: weak evidence
- SCO0321: weak evidence
- SCO0320: weak evidence
- SCO0554: weak evidence
- SCO1053: weak evidence
- SCO4617: weak evidence
- scoT (SCO6287): weak evidence
- SCO4291: weak evidence
- SCO2217: weak evidence
- SCO2218: weak evidence
- SCO4843: weak evidence
- SCO6228: weak evidence
- SCO1550: weak evidence
- SCO4332: weak evidence
- SCO2976: weak evidence
- SCO2977: weak evidence
- nuoB1 (SCO4563): weak evidence
- SCO6647: weak evidence
- SCO6821: weak evidence
- SCO5551: weak evidence
- SCO7513: weak evidence
- SCO0390: weak evidence
- SCO1178: weak evidence
- SCO1072: weak evidence
- trpC2 (SCO3211), indoleglycerol phosphate synthase: weak evidence
- SCO7192: weak evidence
- SCO2550: weak evidence
- SCO6852: weak evidence
- SCO6850: weak evidence
- SCO6858: weak evidence
- SCO7450: weak evidence
- SCO1281: weak evidence
- SCO4999: weak evidence
- SCO0070: weak evidence
- SCO6574: weak evidence
- SCO6576: weak evidence
- SCO1358: weak evidence
- actVB (SCO5092), actinorhodin polyketide dimerase: weak evidence
- SCO5090, actinorhodin polyketide synthase bifunctional cyclase/dehydratase: weak evidence
- SCO1357: weak evidence
- SCO1356: weak evidence
- SCO3238: weak evidence
- SCO3239: weak evidence
- SCO3230, CDA peptide synthetase I: weak evidence
- SCO3231, CDA peptide synthetase II: weak evidence
- SCO3232, CDA peptide synthetase III: weak evidence
- SCO3233, hydrolase: weak evidence
- SCO3235: weak evidence
- SCO3237: weak evidence
- SCO4578: weak evidence
- SCO0991: weak evidence
- trpE (SCO3214), anthranilate synthase component I: weak evidence
- SCO2937: weak evidence
- SCO6773: weak evidence
- SCO6957: weak evidence
- ecaA (SCO7008): weak evidence
- SCO2028: weak evidence
- SCO2029: weak evidence
- SCO2745: weak evidence
- wblJ (SCO7106): weak evidence
- SCO0385: weak evidence
- SCO0384: weak evidence
- SCO0387: weak evidence
- SCO0386: weak evidence
- SCO0381: weak evidence
- SCO6924: weak evidence
- ecaD1 (SCO4266): weak evidence
- SCO6921: weak evidence
- SCO1722: weak evidence
- SCO1723: weak evidence
- SCO5078: weak evidence
- asnO (SCO3236): weak evidence
- SCO6274: weak evidence
- SCO4280: weak evidence
- SCO1862: weak evidence
- SCO1868: weak evidence
- SCO1456: weak evidence
- SCO4118, TetR family transcriptional regulator: weak evidence
- SCO6198: weak evidence
- SCO6199: weak evidence
- SCO6197: weak evidence
- SCO5644: weak evidence
- SCO0909: weak evidence
- SCO1266: weak evidence
- SCO3241: weak evidence
- SCO3240: weak evidence
- SCO3243: weak evidence
- SCO3242: weak evidence
- SCO3245: weak evidence
- SCO3244: weak evidence
- SCO3247, acyl CoA oxidase: weak evidence
- SCO3249, acyl carrier protein: weak evidence
- SCO3248, 3-oxoacyl-[acyl carrier protein] synthase II: weak evidence
- SCO5884: weak evidence
- SCO5883: weak evidence
- SCO5882: weak evidence
- SCO2706: weak evidence
- SCO7669: weak evidence
- SCO1160: weak evidence
- actIII (SCO5086), ketoacyl reductase: weak evidence
- SCO5089, actinorhodin polyketide synthase acyl carrier protein: weak evidence
- SCO5088, actinorhodin polyketide beta-ketoacyl synthase beta subunit: weak evidence
- SCO7345: weak evidence
- SCO5087, actinorhodin polyketide beta-ketoacyl synthase alpha subunit: weak evidence
- SCO5081: weak evidence
- SCO5080, hydrolase: weak evidence
- SCO7165, sugar-binding integral membrane transport protein: weak evidence
- SCO7160: weak evidence
- SCO2408: weak evidence
- SCO1767: weak evidence
- SCO2492: weak evidence
- SCO2495: weak evidence
- SCO7717: weak evidence
- SCO7489: weak evidence
- SCO7488: weak evidence
- SCO1909: weak evidence
- SCO7762: weak evidence
- SCO7761: weak evidence
- SCO7114: weak evidence
- SCO1227: weak evidence
- SCO4265: weak evidence
- SCO6544: weak evidence
- SCO3750: weak evidence
- SCO0394: weak evidence
- SCO4640: weak evidence
- SCO4641: weak evidence
- SCO4642: weak evidence
- SCO1839: weak evidence
- SCO4862: weak evidence
- SCO4903: weak evidence
- ecrA1 (SCO2518): weak evidence
- SCO6749: weak evidence
- SCO6091: weak evidence
- SCO3111: weak evidence
- SCO2909: weak evidence
- SCO5163, hypothetical protein: weak evidence
- SCO2056: weak evidence
- SCO5345: weak evidence
- SCO7536: weak evidence
- SCO7122: weak evidence
- SCO7125: weak evidence
- SCO2695: weak evidence
- SCO2696: weak evidence
- SCO0930: weak evidence
- SCO6328: weak evidence
- SCO0392: weak evidence
- SCO0393: weak evidence
- SCO7759: weak evidence
- SCO0391: weak evidence
- SCO0396: weak evidence
- SCO0397: weak evidence
- SCO0395: weak evidence
- SCO0399: weak evidence
- SCO2477: weak evidence
- SCO2478: weak evidence
- nuoA (SCO4562): weak evidence
- SCO0656: weak evidence
- SCO3713: weak evidence
- SCO3714: weak evidence
- ecrE2 (SCO6422): weak evidence
- SCO6021: weak evidence
- SCO0400: weak evidence
- SCO0401: weak evidence
- SCO0882, hypothetical protein: weak evidence
- SCO1575: weak evidence
- SCO1574: weak evidence
- SCO6288: weak evidence
- SCO1573: weak evidence
- SCO6289: weak evidence
- SCO4214: weak evidence
- SCO1370: weak evidence
- SCO0398: weak evidence
- SCO6291: weak evidence
- SCO2309: weak evidence
- SCO5892: weak evidence
- SCO5891: weak evidence
- SCO6283: weak evidence
- SCO6280, regulatory protein: weak evidence
- SCO6277: weak evidence
- SCO6276, secreted protein: weak evidence
- SCO6275: weak evidence
- SCO6281: weak evidence
- SCO6273, type I polyketide synthase: weak evidence
- SCO6272: weak evidence
- SCO6286: weak evidence
- SCO7671: weak evidence
- SCO6279, diaminobutyrate-pyruvate aminotransferase: weak evidence
- SCO6278, integral membrane transport protein: weak evidence
- SCO0973: weak evidence
- SCO7273: weak evidence
- SCO2954: weak evidence
- SCO5091, cyclase: weak evidence
- SCO7152: weak evidence
- SCO0685: weak evidence
- SCO5074, dehydratase: weak evidence
- SCO5075, oxidoreductase: weak evidence
- SCO5379: weak evidence
- SCO6872: weak evidence
- SCO5071, hydroxylacyl-CoA dehydrogenase: weak evidence
- SCO5072, hydroxylacyl-CoA dehydrogenase: weak evidence
- SCO5073, oxidoreductase: weak evidence
- SCO6974: weak evidence
- SCO5079: weak evidence
- actII-4 (SCO5085), actinorhodin cluster activator protein: weak evidence
- SCO6977: weak evidence
- SCO7082: weak evidence
- SCO0752: weak evidence
- SCO7577: weak evidence
- SCO5380: weak evidence
- SCO3287: weak evidence
- SCO0125: weak evidence
- SCO0124: weak evidence
- SCO0127: weak evidence
- SCO0126: weak evidence
- SCO3999: weak evidence
- SCO0729: weak evidence
- SCO4005: weak evidence
- SCO0224: weak evidence
- SCO1892: weak evidence
- SCO0548: weak evidence
- SCO3213, anthranilate synthase component II: weak evidence
- SCO3210, 2-dehydro-3-deoxyheptonate aldolase: weak evidence
- SCO3217, transcriptional regulator: weak evidence
- SCO3215, hypothetical protein: weak evidence
- SCO3218: weak evidence
- SCO7225: weak evidence
- SCO0532: weak evidence
- SCO4174: weak evidence
- SCO4175: weak evidence
- SCO1801: weak evidence
- SCO1803: weak evidence
- SCO1802: weak evidence
- SCO1804: weak evidence

Repressed targets (224):
- SCO6724: weak evidence
- SCO3064: weak evidence
- SCO7331: weak evidence
- SCO7330: weak evidence
- SCO6258: weak evidence
- SCO2910, cysteine synthase: weak evidence
- SCO2911, hypothetical protein: weak evidence
- SCO7290: weak evidence
- SCO0827: weak evidence
- hemB (SCO3311): weak evidence
- SCO7748: weak evidence
- SCO7747: weak evidence
- SCO0761: weak evidence
- SCO0760: weak evidence
- sigH (SCO5243), RNA polymerase sigma factor: weak evidence
- SCO7442: weak evidence
- SCO7446: weak evidence
- SCO0217: weak evidence
- SCO4498: weak evidence
- SCO0212: weak evidence
- SCO1204: weak evidence
- SCO0219: weak evidence
- SCO0218: weak evidence
- SCO2315: weak evidence
- SCO3226, two component system response regulator: weak evidence
- SCO6513: weak evidence
- SCO6510: weak evidence
- SCO6514: weak evidence
- SCO6515: weak evidence
- SCO7393: weak evidence
- SCO7646: weak evidence
- SCO5966: weak evidence
- SCO3139: weak evidence
- SCO2924: weak evidence
- purS (SCO4077): weak evidence
- purQ (SCO4078): weak evidence
- SCO7418: weak evidence
- SCO7419: weak evidence
- SCO7416: weak evidence
- SCO7417: weak evidence
- SCO7412: weak evidence
- SCO7413: weak evidence
- trxC (SCO0885), thioredoxin: weak evidence
- purL (SCO4079): weak evidence
- SCO0919: weak evidence
- prsH (SCO5244), anti-sigma factor: weak evidence
- SCO0784: weak evidence
- SCO0786: weak evidence
- SCO2453: weak evidence
- SCO6051: weak evidence
- SCO3857: weak evidence
- sti1 (SCO0762): weak evidence
- SCO0259: weak evidence
- SCO0258: weak evidence
- SCO0257: weak evidence
- SCO0256: weak evidence
- SCO2210, glutamine synthetase: weak evidence
- SCO0130: weak evidence
- SCO4846: weak evidence
- SCO1557: weak evidence
- SCO1492: weak evidence
- SCO7325, anti-sigma factor antagonist: weak evidence
- SCO6520, RNA polymerase sigma factor: weak evidence
- rplM (SCO4734): weak evidence
- SCO1174: weak evidence
- SCO7210: weak evidence
- whiB (SCO3034), sporulation regulatory protein: weak evidence
- gvpA1 (SCO6500): weak evidence
- SCO4896: weak evidence
- SCO2788: weak evidence
- SCO0776: weak evidence
- SCO0777: weak evidence
- SCO0778: weak evidence
- SCO0779: weak evidence
- SCO0678: weak evidence
- SCO7454: weak evidence
- SCO0104: weak evidence
- SCO0103: weak evidence
- SCO1911: weak evidence
- SCO1910: weak evidence
- SCO0072: weak evidence
- SCO4029: weak evidence
- SCO0197: weak evidence
- glmS2 (SCO2789): weak evidence
- SCO7590: weak evidence
- SCO4799: weak evidence
- SCO7388: weak evidence
- SCO1130: weak evidence
- SCO6257: weak evidence
- SCO6259: weak evidence
- SCO6706: weak evidence
- SCO7387: weak evidence
- SCO7312: weak evidence
- SCO7311: weak evidence
- SCO7317: weak evidence
- SCO7316: weak evidence
- SCO7315: weak evidence
- SCO7314, RNA polymerase sigma factor: weak evidence
- efp (SCO1491): weak evidence
- SCO5178, molybdopterin biosynthesis-like protein MoeZ: weak evidence
- SCO0896: weak evidence
- SCO7428: weak evidence
- cimA (SCO5529): weak evidence
- SCO7421: weak evidence
- SCO7420: weak evidence
- sigB (SCO0600), RNA polymerase sigma factor sig8: weak evidence
- wblK (SCO7306): weak evidence
- SCO6499: weak evidence
- SCO6497: weak evidence
- SCO6496: weak evidence
- SCO6495: weak evidence
- SCO6494: weak evidence
- SCO7041: weak evidence
- SCO7040: weak evidence
- SCO0792: weak evidence
- SCO0793: weak evidence
- SCO0790: weak evidence
- ectD (SCO1867): weak evidence
- bfr (SCO2113): weak evidence
- ectA (SCO1864): weak evidence
- ectB (SCO1865): weak evidence
- ectC (SCO1866): weak evidence
- SCO7288: weak evidence
- SCO0906: weak evidence
- SCO0759: weak evidence
- SCO0753: weak evidence
- SCO0897: weak evidence
- dpsA (SCO0596), DNA-binding protein: weak evidence
- ramS (SCO6682), hypothetical protein: weak evidence
- SCO7260: weak evidence
- SCO7186: weak evidence
- SCO0698: weak evidence
- SCO6965: weak evidence
- SCO0666, catalase: weak evidence
- SCO2493: weak evidence
- SCO2494: weak evidence
- SCO7465: weak evidence
- SCO7464: weak evidence
- SCO2886: weak evidence
- SCO7466: weak evidence
- SCO7463: weak evidence
- SCO4165: weak evidence
- SCO4164: weak evidence
- SCO1900: weak evidence
- SCO1901: weak evidence
- SCO1902: weak evidence
- SCO0595: weak evidence
- SCO0231: weak evidence
- SCO1225: weak evidence
- SCO1223: weak evidence
- SCO6141: weak evidence
- SCO1124: weak evidence
- SCO1125: weak evidence
- SCO2628: weak evidence
- SCO0844: weak evidence
- SCO0845: weak evidence
- SCO7305: weak evidence
- SCO5982: weak evidence
- SCO2907, PTS transmembrane component: weak evidence
- SCO7287: weak evidence
- SCO7289: weak evidence
- SCO7821: weak evidence
- SCO0834: weak evidence
- SCO7381: weak evidence
- SCO7238: weak evidence
- SCO7236: weak evidence
- SCO7237: weak evidence
- SCO2280: weak evidence
- SCO3805: weak evidence
- SCO3802: weak evidence
- SCO0718: weak evidence
- SCO0719: weak evidence
- SCO7434: weak evidence
- SCO7431: weak evidence
- SCO2372: weak evidence
- gvpJ1 (SCO6505): weak evidence
- SCO4829: weak evidence
- SCO7423: weak evidence
- SCO5650: weak evidence
- SCO3158: weak evidence
- SCO6509: weak evidence
- SCO6508: weak evidence
- SCO6504: weak evidence
- SCO6507: weak evidence
- SCO6506: weak evidence
- SCO6501, gas vesicle synthesis protein: weak evidence
- SCO6503: weak evidence
- SCO6502: weak evidence
- SCO6685, two-component system response regulator: weak evidence
- SCO7276: weak evidence
- SCO7277, regulator protein: weak evidence
- SCO7278, RNA polymerase sigma factor: weak evidence
- SCO0871: weak evidence
- SCO0870: weak evidence
- SCO0260: weak evidence
- SCO7379: weak evidence
- SCO7378: weak evidence
- SCO7371: weak evidence
- SCO7373: weak evidence
- SCO7374: weak evidence
- SCO7377: weak evidence
- SCO7376: weak evidence
- SCO0689: weak evidence
- SCO0681: weak evidence
- SCO7403: weak evidence
- SCO0686: weak evidence
- SCO0758: weak evidence
- SCO6511: weak evidence
- SCO6516: weak evidence
- SCO0750: weak evidence
- SCO0757: weak evidence
- SCO7751: weak evidence
- SCO7494: weak evidence
- SCO4982: weak evidence
- SCO2136: weak evidence
- SCO0722: weak evidence
- SCO0721: weak evidence
- SCO1898: weak evidence
- SCO1899: weak evidence
- SCO0220: weak evidence
- SCO6014: weak evidence
- SCO2342: weak evidence
- SCO2341: weak evidence
- SCO2344: weak evidence
